Organism: Nitrosococcus oceani (strain ATCC 19707 / BCRC 17464 / JCM 30415 / NCIMB 11848 / C-107)

Member: Elongation factor P, gene efp (Noc_2626), UniProt Q3J7W7
  Location: Cytoplasm
  Function: Involved in peptide bond synthesis. Alleviates ribosome stalling that occurs when 3 or more consecutive Pro residues or the sequence PPG is present in a protein, possibly by augmenting the peptidyl transferase activity of the ribosome. Modification of Lys-34 is required for alleviation.
  Evidence for the pathway: by sequence model

Pathway: polypeptide chain elongation (protein biosynthesis) in Nitrosococcus oceani (strain ATCC 19707 / BCRC 17464 / JCM 30415 / NCIMB 11848 / C-107).
